Text mining of the figure suggests these Homo sapiens genes: TF, NCOA4, SLC3A2, SLC7A11, STEAP3, GPX4, GCH1, DHFR, ACSL4, LPCAT3

Caption: The Ferroptosis Signalling Pathway. Extracellular Fe3+ binds to transferrin (Tf) and crosses cells via transferrin receptor 1 (TfR1). Within endosomes, Fe3+ is released from Tf and subsequently reduced to Fe2+ by six‐transmembrane epithelial antigen of prostate (STEAP3). Fe2+ is then transported into cytoplasmic labile iron pool (LIP) via divalent metal transporter 1 (DMT1). The vital but toxic Fe2+, when excessive, is oxidised and stored as Fe3+ by ferritin. Nuclear receptor coactivator 4 (NCOA4) binds to ferritin and aids in its transport to the autophagosome for subsequent degradation, a process termed ferritinophagy. The export of intracellular Fe2+ into the extracellular space is mediated by ferroportin (FPN). Extensive production of reactive oxygen species (ROS) can be induced through the Fenton reaction, due to the redox ability of iron and stimulation of iron‐containing enzymes, such as lipoxygenases (LOXs). These abundant ROS cause damage to cell membranes, primarily through polyunsaturated fatty acids (PUFAs) containing carbon–carbon double bonds. PUFAs are esterified into PUFAs‐CoA under the action of long‐chain‐fatty‐acid—CoA ligase 4 (ACSL4), and then converted to PUFAs‐PL. PUFAs‐PL is oxidised to the lipid peroxide PUFAs‐PL‐OOH under the action of ROS and deposited. Multiple antioxidant defence systems were identified, including Xc‐/GSH/GPX4, FSP‐CoQ10‐NADPH and GCH1‐BH4‐DHFR. The xc‐system transfers equivalent cystine and glutamate into and out of cells, respectively, via SLC3A2 and SLC7A11 complex transporters. Cystine is then converted to cysteine and finally to GSH. Glutathione peroxidase 4 (GPX4), which converts lipid hydroperoxides (LOOH) into the non‐toxic lipid alcohols (LOH) by oxidising reduced glutathione (GSH) to oxidised glutathione (GSSG), leading to decreased PUFAs‐PL‐OOH to minimise cytotoxicity to the cells. Independent of GPX4, the FSP1‐CoQ10‐NADPH pathway defends against oxidation by taking advantage of ubiquinol (CoQ10H2), the reduced form of coenzyme Q10 (CoQ10), to sequester lipid peroxides as a lipophilic radical‐trapping antioxidant (RTA). The GCH1‐BH4‐DHFR pathway features the potent RTA tetrahydrobiopterin (BH4), with GTP cyclohydrolase 1 (GCH1) as the rate‐limiting enzyme for BH4 biosynthesis and dihydrofolate reductase (DHFR) as the enzyme required for BH4 regeneration
Paper: Ferroptosis in Osteoarthritis: Towards Novel Therapeutic Strategy. Yiming Zhang, et al. Cell Prolif. 2025 Mar;58(3). PMC11882765, F1
Pathway figure: Ferroptosis Signalling Pathway
